Pathway: Amino-acid degradation
Organism: Escherichia coli O81 (strain ED1a)

Class: Amino-acid degradation

Member: Glutarate 2-hydroxylase, gene glaH (ECED1_3112), UniProt B7MYW1, EC 1.14.11.64
  glutarate + 2-oxoglutarate + O2 => (S)-2-hydroxyglutarate + succinate + CO2 [RHEA:13821]
  Cofactors: Fe(2+)
  Function: Acts as an alpha-ketoglutarate-dependent dioxygenase catalyzing hydroxylation of glutarate (GA) to L-2-hydroxyglutarate (L2HG). Functions in a L-lysine degradation pathway that proceeds via cadaverine, glutarate and L-2-hydroxyglutarate.
  Evidence for the pathway: by sequence model
Member: Gamma-aminobutyraldehyde dehydrogenase, gene patD (ECED1_1598), UniProt B7MUN0, EC 1.2.1.19, 1.2.1.-
  4-aminobutanal + NAD(+) + H2O => 4-aminobutanoate + NADH + 2 H(+) [RHEA:19105]
  5-aminopentanal + NAD(+) + H2O => 5-aminopentanoate + NADH + 2 H(+) [RHEA:61632]
  Function: Catalyzes the oxidation 4-aminobutanal (gamma-aminobutyraldehyde) to 4-aminobutanoate (gamma-aminobutyrate or GABA). This is the second step in one of two pathways for putrescine degradation, where putrescine is converted into 4-aminobutanoate via 4-aminobutanal. Also functions as a 5-aminopentanal dehydrogenase in a a L-lysine degradation pathway to succinate that proceeds via cadaverine, glutarate and L-2-hydroxyglutarate.
  Evidence for the pathway: by sequence model
